Left side:
- L-alanylglycine [Ala-Gly zwitterion]: CHEBI:73786; formula C5H10N2O3, charge 0; SMILES C[C@H]([NH3+])C(=O)NCC(=O)[O-]
- H2O [water]: CHEBI:15377; formula H2O, charge 0; SMILES O
Right side:
- L-alanine [L-alanine zwitterion]: CHEBI:57972; formula C3H7NO2, charge 0; SMILES C[C@H]([NH3+])C(=O)[O-]
- glycine [glycine zwitterion]: CHEBI:57305; formula C2H5NO2, charge 0; SMILES [NH3+]CC(=O)[O-]
Reaction SMILES (left to right): C[C@H]([NH3+])C(=O)NCC(=O)[O-].[H]O[H]>>C[C@H]([NH3+])C(=O)[O-].[NH3+]CC(=O)[O-]
Status: approved, chemically balanced.

These participants make up RHEA:36467: L-alanylglycine + H2O = L-alanine + glycine
Cross-references: MetaCyc RXN0-6977
